Pathway figure: Proposed mechanisms and functions of glycogen metabolic pathway in L
Paper: Insights into glycogen metabolism in Lactobacillus acidophilus: impact on carbohydrate metabolism, stress tolerance and gut retention. Yong Jun Goh, et al. Microb Cell Fact. 2014;13:94. PMC4243779, F7

Caption: Proposed mechanisms and functions of glycogen metabolic pathway in L. acidophilus . Based on proposed central functions of glycogen metabolism in other microorganisms [,,] and findings from this study, carbohydrate substrates imported by the cells may be either metabolized through the glycolytic pathway, or shunted to glycogen biosynthetic pathway when a carbon source is not immediately required for glycolysis. The carbon pool may serve as an energy storage reserve and as a carbon capacitor that senses and modulates downstream carbon flow to maintain efficient carbon utilization and energetic homeostasis of the cells. The roles of glycogen metabolism in central carbon metabolism influence various physiological functions and consequently the retention and probiotic attributes of L. acidophilus. Our fundamental understanding of this pathway will inspire strategies to improve the stability and functionalities of probiotic and beneficial commensal microorganisms in the host.
